Regulon: NrdR regulon
Species: Geobacter sulfurreducens PCA
Database: RegPrecise 3
Biological process: Deoxyribonucleotide biosynthesis
Effector: Deoxyribonucleotides
Regulator family: NrdR
Regulator locus tag: GSU1687
Regulog: NrdR - Desulfuromonadales
Regulator type: Transcription factor
Regulation mode: repressor
Size: 1 genes in 1 operons
Method: comparative genomics reconstruction; positions are relative to the first gene's start codon

Regulated operons:
Operon nrdJ
  Sites: ACACCATATATATTGT at -93 (score 4.2); ACCATATATATTGTGG at -91 (score 5.2)
  nrdJ (GSU1871): Ribonucleotide reductase of class II (coenzyme B12-dependent) (EC 1.17.4.1)
